C6orf47
Organism: Homo sapiens
Identifier: O95873
Protein name: Uncharacterized protein C6orf47

Regulation collected from pathway and interaction resources:
- FGFR3 (Fibroblast growth factor receptor 3) acts on C6orf47 [HPRD, PhosphoPoint; PMID 14667819]
- AR (Androgen receptor) regulates transcription of C6orf47 [HTRIdb; PMID 20610535]
- FOXP3 (Forkhead box protein P3) regulates transcription of C6orf47 [HTRIdb; PMID 20554955]
- Binding partners, no direction known: ENO2 [HPRD, SPIKE; PMID 16169070]

Intercellular roles and location: intracellular, transmembrane